Drug: Galiximab (USAN/INN)
KEGG drug D04295

Properties
  Type: Monoclonal antibody

Efficacy
  Antipsoriatic, Anti-CD80 antibody

Targets
  CD80

Pathways of the targets
  Cell adhesion molecule (CAM) interaction (hsa04514)
  Toll-like receptor signaling pathway (hsa04620)

Classification
  Target-based classification of drugs > Cell surface molecules and ligands > Other cell surface molecules > CD molecules > CD80

Comment
  Treatment of psoriasis

Cross-references
  CAS: 357613-77-5
  PubChem: 47206227
  J-GLOBAL: J2.415.691E
